Scheme of the Gb3 biosynthetic pathway
Induction by Sphingomyelinase of Shiga Toxin Receptor and Shiga Toxin 2 Sensitivity in Human Microvascular Endothelial Cells . T. G. Obrig, et al. Infect Immun. 2003 Feb;71(2):845-849. PMC145396, F3

Scheme of the Gb3 biosynthetic pathway. Depicted are the three enzymes and their respective products of the Gb3 pathway of eukaryotic cells. Gb3 is the primary receptor for Stx1 and Stx2 (, ).
